Thrombin-like enzyme BpirSP41 (UniProt P0DL27, HMDBP13522); also called SVTLE, Fibrinogen-clotting enzyme, Snake venom serine protease, SVSP

Organism: Bothrops pirajai
EC: 3.4.21.-
Specific function: Snake venom serine protease that interferes with the hemostatic system of the prey. It almost completely degrades both Aalpha (FGA) and Bbeta (FGB) chains of fibrinogen. It presents a higher ability to degrade fibrin clots than BpirSP27. It hydrolyzes chromogenic substrates S-2238 (used for testing thrombin activity), S-2222 (factor Xa), S-2266 (glandular kallikrein and factor XIa), and S-2302 (plasma kallikrein, factor XIa and XIIa). It shows a decrease in the clotting time of human plasma in the presence of increasing doses of the enzyme. Its minimum coagulant dose (MCD) is 20 ug. It promotes platelet aggregation with a maximum of aggregation of 20%, regardless of the concentration increase or the presence of calcium. It also shows 40% inhibition of the hemolytic activity promoted by the complement pathways and possess only a minor role in the induction of edema and pain in rat.
Domains: Trypsin (PF00089)

Associated metabolites:
Fibrin

Gene Ontology:
Cellular component: extracellular region
Molecular function: serine-type endopeptidase activity; toxin activity

References:
PMID 22819993, PMID 23499645